PSMG4: pathway-derived functional interactions
Reactome functional interaction network. Organism: Homo sapiens.

- PSMG4 is functionally linked, without direction, to [same complex, shared input] PSMA1, PSMA2, PSMA3, PSMA4, PSMA5, PSMA6, PSMA7, PSMA8, PSMG1, PSMG2, PSMG3.
- PSMG4 is functionally linked, without direction, to [shared input] POMP, PSMB1, PSMB2, PSMB3, PSMB4, PSMB5, PSMB6, PSMB7.